MNXR96527: Phosphatidylinositol synthase (Homo sapiens)

Reaction: CMP + Phosphatidylinositol (homo sapiens) + H(+) = CDP diacylglycerol (homo sapiens) + myo-inositol
Mass and charge balanced.

The same reaction in each source database:
- BiGG CDIPTr (Phosphatidylinositol synthase (Homo sapiens)): CMP C9H12N3O8P + H+ + Phosphatidylinositol (homo sapiens) = Myo-Inositol + CDP diacylglycerol (homo sapiens)
